# SCYL1 (SCY1 like pseudokinase 1)

Organism: Homo sapiens
Source: PhosphoSitePlus regulatory sites

Modified sites with a known effect (2):
- T469 phosphorylation: STRHRVLtSAFSRAT | function: intracellular localization | process: carcinogenesis, induced; carcinogenesis, altered | note: 1) Increase in centrosomal loading of SCYL1 leads to displacement of C-NAP1. 2) Increased centrosomal expression of SCYL1 lead to centrosome splitting and amplification. | PMID 24769208
- S754 phosphorylation: STQPRPDsWGEDNWE | function: intracellular localization | process: exocytosis, inhibited | PMID 35948564

Protein type: KINASE; Kinase, protein; Protein kinase, Other; Protein kinase, Ser/Thr (non-receptor)
UniProt: Q96KG9
